A compound

## Properties
  Formula: C10H20O2
  Exact mass: 172.1463
  Mol weight: 172.2646

## Classification
  Lipids > FA  Fatty acyls > FA07 Fatty esters > FA0701 Wax monoesters

The compound described above: Isoamyl isovalerate
KEGG compound C12289

## Cross-references
  CAS: 659-70-1
  PubChem: 14433
  ChEBI: 31727
  LIPIDMAPS: LMFA07010919
  NIKKAJI: J2.103B
